# Gin4 serine/threonine kinase complex
Organism: Saccharomyces cerevisiae S288C
Complex Portal accession: CPX-1712
Also called: Gin4-septin complex

Serine/threonine kinase complex that assembles when cells enter mitosis. The associated GIN4 molecules present in this complex phosphorylate each other, leading to GIN4 hyperphosphorylation and activation. This mechanism appears to ensure GIN4 is only activated during mitosis. GIN4 is involved in septin ring formation during mitosis.

Properties: Contains at least 2 copies of GIN4.

Gene Ontology: protein serine/threonine kinase activity (GO:0004674); septin ring assembly (GO:0000921); septum digestion after cytokinesis (GO:0000920); Gin4 complex (GO:1990317)

Components:
- NAP1 (Nucleosome assembly protein, UniProt P25293)
- CDC10 (Cell division control protein 10, UniProt P25342)
- CDC3 (Cell division control protein 3, UniProt P32457)
- CDC11 (Cell division control protein 11, UniProt P32458)
- CDC12 (Cell division control protein 12, UniProt P32468)
- BNI5 (Bud neck protein 5, UniProt P53890)
- SHS1 (Seventh homolog of septin 1, UniProt Q07657)
- GIN4 (Serine/threonine-protein kinase GIN4, UniProt Q12263)

EC: 2.7.11.1
Rhea reactions: RHEA:17989, RHEA:46608
Evidence: physical interaction evidence used in manual assertion (ECO:0000353); intact:EBI-2431293